EC 6.3.2.30: cyanophycin synthase (L-arginine-adding) (BRENDA) (part 2 of 2)

Protein in Acinetobacter calcoaceticus: studied in [Krehenbrink 2004]
Reaction and mechanism in Acinetobacter calcoaceticus: ATP + [L-Asp(4-L-Arg)]n-L-Asp + L-Arg = ADP + phosphate + [L-Asp(4-L-Arg)]n+1 (i.e. the first reaction of cyanophycin synthesis, the second reaction is catalysed by the enzyme's other active centre) [Krehenbrink 2004]
Natural substrates and products in Acinetobacter calcoaceticus: ATP + [L-Asp(4-L-Arg)]n-L-Asp + L-Arg -> ADP + phosphate + [L-Asp(4-L-Arg)]n+1 [Krehenbrink 2004]; without L-aspartic acid 9.2% activity compared to the reaction mixture containing both substrates, no activity using L-glutamic acid instead of L-aspartic acid, no activity without addition of small amounts of cyanophycin as a primer for synthesis [Krehenbrink 2004]
Substrates and products in Acinetobacter calcoaceticus: L-aspartic acid + ATP -> poly-L-aspartic acid + ADP + phosphate [Krehenbrink 2004]
Metals and ions in Acinetobacter calcoaceticus: Mg2+ [Krehenbrink 2004]
KM in Acinetobacter calcoaceticus: 0.21 mM for ATP (30°C, pH 8.2, for the L-aspartic acid-ATP binding site alone) [Krehenbrink 2004]; 0.24 mM for L-aspartic acid (30°C, pH 8.2) [Krehenbrink 2004]; 0.278 mM for ATP (30°C, pH 8.2, for the complete reaction) [Krehenbrink 2004]
Specific activity in Acinetobacter calcoaceticus: 0.265 µmol/min/mg (30°C, pH 8.2) [Krehenbrink 2004]
pH optimum in Acinetobacter calcoaceticus: 8.5 (30°C) [Krehenbrink 2004]
Storage in Acinetobacter calcoaceticus: at 7°C the purified enzyme is stable for about one week, thereafter the activity decreases rapidly, storage at -20°C in the presence of 10% (w/v) DMSO or 50% (w/v) glycerol does not improve the stability significantly [Krehenbrink 2004]
Cloning in Acinetobacter calcoaceticus: expression in Escherichia coli DH1 cells [Krehenbrink 2004]
Purification in Acinetobacter calcoaceticus: anion-exchange chromatography, gel filtration, affinity precipitation with cyanophycin, 69fold purification [Krehenbrink 2004]
Names used in Acinetobacter calcoaceticus: cyanophycin synthetase [Krehenbrink 2004]

Protein in Synechococcus sp. MA19: cphA (Q8VTA5) [Hai 2002]
Reaction and mechanism in Synechococcus sp. MA19: ATP + [L-Asp(4-L-Arg)]n-L-Asp + L-Arg = ADP + phosphate + [L-Asp(4-L-Arg)]n+1 (i.e. the first reaction of cyanophycin synthesis, the second reaction is catalysed by the activity EC 6.3.2.29) [Hai 2002]
Substrates and products in Synechococcus sp. MA19: ATP + [L-Asp(4-L-Arg)]n-L-Asp + L-Arg -> ADP + phosphate + [L-Asp(4-L-Arg)]n+1 [Hai 2002]; negligible activities when L-aspartic acid is omitted [Hai 2002]
Specific activity in Synechococcus sp. MA19: 0.113 µmol/min/mg (30°C, pH 8.2, 123fold purification) [Hai 2002]
Molecular weight in Synechococcus sp. MA19: 100000 Da (monomer, SDS-PAGE) [Hai 2002]; 100600 Da (monomer, calculated from the amino acid sequence) [Hai 2002]
Temperature optimum in Synechococcus sp. MA19: 50 °C [Hai 2002]
Thermal stability in Synechococcus sp. MA19: 50-60 °C (preincubation for 30 min in this temperature range results in 84% to 72% activity compared to preincubation at 30°C) [Hai 2002]
Cloning in Synechococcus sp. MA19: expression in Escherichia coli TOP10 cells [Hai 2002]
Names used in Synechococcus sp. MA19: CphA [Hai 2002]; cyanophycin synthetase [Hai 2002]

Protein in Komagataella pastoris: studied in [Steinle 2010]
Natural substrates and products in Komagataella pastoris: ATP + [L-Asp(4-L-Arg)]n-L-Asp + L-Arg -> ADP + phosphate + [L-Asp(4-L-Arg)]n+1 [Steinle 2010]
Cofactors in Komagataella pastoris: ATP [Steinle 2010]
Metals and ions in Komagataella pastoris: Mg2+ [Steinle 2010]
Application in Komagataella pastoris: synthesis (establishment of cyanophycin, i.e. multi-L-arginylpoly-L-aspartic acid or CGP, synthesis and applicability of this industrially widely used microorganism for the production of this polyamide, overview) [Steinle 2010]
Names used in Komagataella pastoris: CGP synthetase [Steinle 2010]; cyanophycin synthetase [Steinle 2010]

Protein in Crocosphaera subtropica ATCC 51142: cphA (Q9KGY4) [Li H.; Sherman 2001]
Reaction and mechanism in Crocosphaera subtropica ATCC 51142: ATP + [L-Asp(4-L-Arg)]n-L-Asp + L-Arg = ADP + phosphate + [L-Asp(4-L-Arg)]n+1 (i.e. the first reaction of cyanophycin synthesis, the second reaction is catalysed by activity EC 6.3.2.29) [Li H.; Sherman 2001]
Substrates and products in Crocosphaera subtropica ATCC 51142: cyanophycin accumulation is studied, comparison of nitrogen-fixing and non-nitrogen-fixing cyanobacteria [Li H.; Sherman 2001]
Names used in Crocosphaera subtropica ATCC 51142: CphA [Li H.; Sherman 2001]; cyanophycin synthetase [Li H.; Sherman 2001]

Protein in Nostoc sp. PCC 7120 = FACHB-418: studied in [Picossi 2004]
Natural substrates and products in Nostoc sp. PCC 7120 = FACHB-418: ATP + [L-Asp(4-L-Arg)]n-L-Asp + L-Arg -> ADP + phosphate + [L-Asp(4-L-Arg)]n+1 (study of expression profiles of the genes cphA1 and cphA2 and their dependence on the type of nitrogen supply in the medium; product: [L-Asp(4-L-Arg)]n-Asp is the substrate for the second reaction catalysed by cyanophycin synthase) [Picossi 2004]
Names used in Nostoc sp. PCC 7120 = FACHB-418: CphA1 [Picossi 2004]; CphA2 [Picossi 2004]; cyanophycin synthetase [Picossi 2004]

Protein in Clostridium perfringens: Q0SQX0 [Liu 2016]
Function in Clostridium perfringens: physiological function in comparison to parent strain SM101, the spores of a CphA mutant strain retain wild-type levels of heat resistance, but fewer spores are made, and they are smaller, suggesting that cyanophycin synthesis plays a role in spore assembly [Liu 2016]
Source tissue in Clostridium perfringens: spore dormant and germinated [Liu 2016]
Cloning in Clostridium perfringens: expression in Escherichai coli [Liu 2016]
Names used in Clostridium perfringens: CphA [Liu 2016]

Protein in Cyanothece sp. PCC 7425: studied in [Klemke 2016]
Substrates and products in Cyanothece sp. PCC 7425: ATP + [L-Asp(4-L-Arg)]n + beta-L-Asp-L-Arg -> ADP + phosphate + [L-Asp(4-L-Arg)]n+1 [Klemke 2016]
Metals and ions in Cyanothece sp. PCC 7425: K+ (presence of potassium ions is essential for enzymic activity) [Klemke 2016]
Cloning in Cyanothece sp. PCC 7425: expression in Escherichia coli [Klemke 2016]
Names used in Cyanothece sp. PCC 7425: CphA2 [Klemke 2016]

Protein in Geminocystis herdmanii PCC 6308: studied in [Allen 1980]
Reaction and mechanism in Geminocystis herdmanii PCC 6308: ATP + [L-Asp(4-L-Arg)]n-L-Asp + L-Arg = ADP + phosphate + [L-Asp(4-L-Arg)]n+1 (i.e. the first reaction of cyanophycin synthesis, the second reaction is catalysed by the enzyme's other active centre) [Allen 1980]
Substrates and products in Geminocystis herdmanii PCC 6308: ATP + [L-Asp(4-L-Arg)]n-L-Asp + L-Arg -> ADP + phosphate + [L-Asp(4-L-Arg)]n+1 (study of the effect of different light and nutrition conditions on cyanophycin granule formation) [Allen 1980]
Names used in Geminocystis herdmanii PCC 6308: cyanophycin synthetase [Allen 1980]

Protein in Anabaena sp. PCC 7120: studied in [Diniz 2006, Abd-El-Karem 2011]; cphA (P58572) (gene cphA7120) [Meussen 2012]; cphA (P58572) (gene cphA1) [Burnat 2014]
Natural substrates and products in Anabaena sp. PCC 7120: ATP + [L-Asp(4-L-Arg)]n-L-Asp + L-Arg -> ADP + phosphate + [L-Asp(4-L-Arg)]n+1 [Meussen 2012, Burnat 2014]

Protein in Nostoc ellipsosporum NE1: studied in [Hai 2008]
Natural substrates and products in Nostoc ellipsosporum NE1: ATP + [L-Asp(4-L-Arg)]n-L-Asp + L-Arg -> ADP + phosphate + [L-Asp(4-L-Arg)]n+1 [Hai 2008]
Substrates and products in Nostoc ellipsosporum NE1: ATP + [L-Asp(4-L-Arg)]n-L-Asp + L-Arg -> ADP + phosphate + [L-Asp(4-L-Arg)]n+1 (role of the C-terminal region of CphANE1, Glu856 is critical for CphANE1 catalytic activity, overview) [Hai 2008]; the enzyme catalyzes the two-step reaction performing reactions of EC 6.3.2.30 and EC 6.3.2.29 [Hai 2008]

Protein in unidentified microorganism: gene isolated from a deep sea sediment metagenomic library [Du 2017]
Cloning in unidentified microorganism: expression in Escherichia coli [Du 2017]
Application in unidentified microorganism: synthesis (cyanophycin produced in Escherichia coli is composed of 50% of aspartic acid, 45% of arginine, and 3.5% of lysine, and exhibits a homogenous molecular mass of 35 kDa. Cultivation in presence of arginine, aspartic acid, lysine and glucose with the minimal resource leads to 1.72 g/l soluble cyanophycin) [Du 2017]
Names used in unidentified microorganism: CphA49 [Du 2017]

Protein in Synechocystis sp. PCC 6805: studied in [Aboulmagd 2000]

Protein in Acinetobacter sp. / Acinetobacter sp. ADP1: studied in [Elbahloul 2006]

Protein in Synechocystis sp. PCC6308: studied in [Diniz 2006]

Protein in Synechocystis sp. PCC 6308: cphA (P56947) (cf. EC 6.3.2.29) [Kroll 2011, Wiefel 2011]

Protein in Clostridium perfringens SM101: Q0SQX0 [Liu 2016]

References:
[Hai 2002] Hai, T.; Oppermann-Sanio, F.B.; Steinbüchel, A. Molecular characterization of a thermostable cyanophycin synthetase from the thermophilic cyanobacterium Synechococcus sp. strain MA19 and in vitro synthesis of cyanophycin and related polyamides (2002), Appl. Environ. Microbiol., 68, 93-101.
[Aboulmagd 2000] Aboulmagd, E.; Oppermann-Sanio, F.B.; Steinbüchel, A. Molecular characterization of the cyanophycin synthetase from Synechocystis sp. strain PCC6308 (2000), Arch. Microbiol., 174, 297-306.
[Li H.; Sherman 2001] Li H.; Sherman, D.M.; Bao, S.; Sherman, L.A. Pattern of cyanophycin accumulation in nitrogen-fixing and non-nitrogen-fixing cyanobacteria (2001), Arch. Microbiol., 176, 9-18.
[Allen 1980] Allen, M.M.; Hutchison, F.; Weathers, P.J. Cyanophycin granule polypeptide formation and degradation in the cyanobacterium Aphanocapsa 6308 (1980), J. Bacteriol., 141, 687-693.
[Picossi 2004] Picossi, S.; Valadares, A.; Flores, E.; Herrero, A. Nitrogen-regulated genes for the metabolism of cyanophycin, a bacterial nitrogen reserve polymer (2004), J. Biol. Chem., 279, 11582-11592.
[Krehenbrink 2004] Krehenbrink, M.; Steinbüchel, A. Partial purification and characterization of a non-cyanobacterial cyanophycin synthetase from Acinetobacter calcoaceticus strain ADP1 with regard to substrate specificity, substrate affinity and binding to cyanophycin (2004), Microbiology, 150, 2599-2608.
[Elbahloul 2006] Elbahloul, Y.; Steinbuechel, A. Engineering the genotype of Acinetobacter sp. strain ADP1 to enhance biosynthesis of cyanophycin (2006), Appl. Environ. Microbiol., 72, 1410-1419.
[Diniz 2006] Diniz, S.C.; Voss, I.; Steinbuechel, A. Optimization of cyanophycin production in recombinant strains of Pseudomonas putida and Ralstonia eutropha employing elementary mode analysis and statistical experimental design (2006), Biotechnol. Bioeng., 93, 698-717.
[Hai 2008] Hai, T.; Lee, J.S.; Kim, T.J.; Suh, J.W. The role of the C-terminal region of cyanophycin synthetase from Nostoc ellipsosporum NE1 in its enzymatic activity and thermostability: A key function of Glu(856) (2008), Biochim. Biophys. Acta, 1794, 42-49.
[Steinle 2010] Steinle, A.; Witthoff, S.; Krause, J.P.; Steinbuechel, A. Establishment of cyanophycin biosynthesis in Pichia pastoris and optimization by use of engineered cyanophycin synthetases (2010), Appl. Environ. Microbiol., 76, 1062-1070.
[Abd-El-Karem 2011] Abd-El-Karem, Y.; Elbers, T.; Reichelt, R.; Steinbuechel, A. Heterologous expression of Anabaena sp. PCC7120 cyanophycin metabolism genes cphA1 and cphB1 in Sinorhizobium (Ensifer) meliloti 1021 (2011), Appl. Microbiol. Biotechnol., 89, 1177-1192.
[Kroll 2011] Kroll, J.; Klinter, S.; Steinbuechel, A. A novel plasmid addiction system for large-scale production of cyanophycin in Escherichia coli using mineral salts medium (2011), Appl. Microbiol. Biotechnol., 89, 593-604.
[Wiefel 2011] Wiefel, L.; Broeker, A.; Steinbuechel, A. Synthesis of a citrulline-rich cyanophycin by use of Pseudomonas putida ATCC 4359 (2011), Appl. Microbiol. Biotechnol., 90, 1755-1762.
[Meussen 2012] Meussen, B.J.; Weusthuis, R.A.; Sanders, J.P.; Graaff, L.H. Production of cyanophycin in Rhizopus oryzae through the expression of a cyanophycin synthetase encoding gene (2012), Appl. Microbiol. Biotechnol., 93, 1167-1174.
[Burnat 2014] Burnat, M.; Herrero, A.; Flores, E. Compartmentalized cyanophycin metabolism in the diazotrophic filaments of a heterocyst-forming cyanobacterium (2014), Proc. Natl. Acad. Sci. USA, 111, 3823-3828.
[Liu 2016] Liu, H.; Ray, W.K.; Helm, R.F.; Popham, D.L.; Melville, S.B. Analysis of the spore membrane proteome in Clostridium perfringens implicates cyanophycin in spore assembly (2016), J. Bacteriol., 198, 1773-1782 .
[Du 2017] Du, J.; Li, L.; Zhou, S. Enhanced cyanophycin production by Escherichia coli overexpressing the heterologous cphA gene from a deep sea metagenomic library (2017), J. Biosci. Bioeng., 123, 239-244 .
[Klemke 2016] Klemke, F.; Nuernberg, D.J.; Ziegler, K.; Beyer, G.; Kahmann, U.; Lockau, W.; Volkmer, T. CphA2 is a novel type of cyanophycin synthetase in N2-fixing cyanobacteria (2016), Microbiology, 162, 526-536 .